Compound: Sarracine
KEGG compound C10383
Also called: 7-Angelyl-9-sarracinylplatynecine

Properties:
* Formula: C18H27NO5
* Exact mass: 337.1889
* Mol weight: 337.41

Classification:
* Phytochemical compounds > Alkaloids > Alkaloids derived from ornithine > Pyrrolizidine alkaloids

Cross-references:
* CAS: 2492-09-3
* PubChem: 12569
* KNApSAcK: C00002113
* NIKKAJI: J846.805B
